mycothiol (reduced) (cpd15996) in ModelSEED biochemistry

formula C17H30N2O12S, charge 0, mass 486.0

BiGG msh

Formed in:
- Acetyl-CoA + cys-1D-myo-inositol 2-deoxy-D-glucopyranoside <=> CoA + H+ + mycothiol (reduced) (rxn10796)
- H2O + mycothiol conjugated aldehyde <=> Formate + H+ + mycothiol (reduced) (rxn10803)
Consumed in:
- Oxidized glutathione + 2 mycothiol (reduced) <=> 2 GSH + mycothiol (oxidized - dimer) (rxn10794)
- bimane + mycothiol (reduced) <=> 2 H+ + bimane conjugated mycothiol (mtb) (rxn10802)
- NADP + 2 mycothiol (reduced) <=> NADPH + H+ + mycothiol (oxidized - dimer) (rxn10814)